Organism: Homo sapiens
Source: UniProt tissue, tissue

Members (14):
- ADGRG6, ATP7A, CLCN2, CLCN3, CLCN6, EGLN1, EGLN3, HIF3A, LIMA1, RARB, RARG, RXRB, RXRG, SYNE3

Category: Aortic endothelial cells